A biochemical reaction

Equation
S-Adenosyl-L-methionine + 4-Amino-anhydrotetracycline <=> S-Adenosyl-L-homocysteine + 4-Methylamino-4-de(dimethylamino)anhydrotetracycline

Compounds
* S-Adenosyl-L-methionine (C00019, C15H22N6O5S)
* S-Adenosyl-L-homocysteine (C00021, C14H20N6O5S)
* 4-Amino-anhydrotetracycline (C06654, C20H18N2O7)
* 4-Methylamino-4-de(dimethylamino)anhydrotetracycline (C21436, C21H20N2O7)

Substrate-product pairs
* S-Adenosyl-L-methionine / S-Adenosyl-L-homocysteine (RC00003)
* 4-Amino-anhydrotetracycline / 4-Methylamino-4-de(dimethylamino)anhydrotetracycline (RC02262)

Name of this reaction: S-adenosyl-L-methionine:4-amino-anhydrotetracycline N-methyltransferase
KEGG reaction R11520

Enzymes
* 4-amino-anhydrotetracycline N4-methyltransferase (EC 2.1.1.335)

Orthologs
* 4-amino-anhydrotetracycline N4-methyltransferase (oxyT, ctcO, K14255)

Cross-references
* RHEA: 50767
